Cldn11 (MGI:MGI:106925)
Organism: Mus musculus
Type: Gene Ontology causal activity model

Annotated activities:
- Cldn11 acts causally upstream of or within cell adhesion [PMID 10612400]
- Cldn11 acts causally upstream of or within axon ensheathment [PMID 10612400]
- Cldn11 acts causally upstream of or within spermatogenesis [PMID 10612400]
- Cldn11 has protein binding; input Tspan4 [PMID 11591653]
Other statements:
- Cldn11 (located in basal part of cell) [PMID 23789093]
- Cldn11 (located in bicellular tight junction (part of testis)) [PMID 18308723]
- Cldn11 (located in bicellular tight junction) [PMID 10612400]
- Cldn11 (located in plasma membrane) [PMID 10612400]